Kikyoto
KEGG drug D06933

## Properties
- Component: Glycyrrhiza, Platycodon root

## Efficacy
- Anti-inflammatory

## Classification
- Therapeutic category of drugs in Japan > 5  Crude drugs and Chinese medicine formulations > 52  Traditional Chinese medicines > 520  Traditional Chinese medicines > 5200  Traditional Chinese medicines
- Classification of Japanese OTC drugs > Kampo preparations > 78 Kampo formulas (210 formulas)
- Risk category of Japanese OTC drugs > Second-class OTC drugs > TCM formulas > Kikyoto
- Traditional Chinese Medicine in Japan > Formulas > Formulas for pus discharge > Formulas for pus discharge
- Traditional Chinese Medicine in Japan > Formulas > Other formulas > Formulas for treating throat pains

## Comment
- Therapeutic category: 5200
- Product: D06933<JP>

## Cross-references
- PubChem: 51091275
